A KEGG ortholog group

Reactions catalysed
* GDP-L-fucose + G00103 <=> GDP + G00104 (R05904)
* GDP-L-fucose + Paragloboside <=> GDP + III3Fuc-nLc4Cer (R06025)
* GDP-L-fucose + nLc6Cer <=> GDP + V3Fuc-nLc6Cer (R06038)
* GDP-L-fucose + nLc8Cer <=> GDP + G00084 (R06039)
* GDP-L-fucose + VI2Fuc-nLc6 <=> GDP + G00081 (R06076)
* GDP-L-fucose + IV2Fuc-nLc4Cer <=> GDP + III3,IV2Fuc-nLc4Cer (R06095)
* GDP-L-fucose + V3Fuc-nLc6Cer <=> GDP + V3Fuc,III3Fuc-nLc6Cer (R06221)
* GDP-L-fucose + G00084 <=> GDP + G00085 (R06222)
* GDP-L-fucose + G00085 <=> GDP + G00086 (R06224)
* GDP-L-fucose + G00081 <=> GDP + Trifucosyl Lewis y (R06227)
* GDP-L-fucose + nLc6Cer <=> GDP + III3Fuc-nLc6Cer (R06230)

Pathways
* Mannose type O-glycan biosynthesis (map00515)
* Glycosphingolipid biosynthesis - lacto and neolacto series (map00601)
* Glycosphingolipid biosynthesis - globo and isoglobo series (map00603)
* Metabolic pathways (map01100)

Functional classification
* KEGG Orthology (KO) > Brite Hierarchies > Protein families: metabolism > Glycosyltransferases
* Enzymes > 2. Transferases > 2.4  Glycosyltransferases > 2.4.1  Hexosyltransferases > 2.4.1.152  this ortholog
* Glycosyltransferases > Glycan extension > Lewis blood group
* Glycosyltransferase reactions [br08203.html] > Fucosyltransferase reactions

The ortholog described above: 4-galactosyl-N-acetylglucosaminide 3-alpha-L-fucosyltransferase
KEGG ortholog K03663
Symbol: FUT9
EC: 2.4.1.152

Genes in model organisms
* Homo sapiens (human): FUT9
* Mus musculus (house mouse): Fut9
* Rattus norvegicus (rat): Fut9
* Danio rerio (zebrafish): fut9b.5, zgc:165582, fut9d, ft2, fut9a

Cross-references
* GO: 0017083
* CAZy: GT10

References
* Kudo T et al. Expression cloning and characterization of a novel murine alpha1, 3-fucosyltransferase, mFuc-TIX, that synthesizes the Lewis x (CD15) epitope in brain and kidney. J Biol Chem 273:26729-38 (1998) PMID:9756916
